Relations of Homo sapiens RPS6KL1 in Comparative Toxicogenomics Database, through Pathway Commons
This database curates links between chemicals and genes. Its gene-to-gene pairs are inferred by rule, often only because both genes are linked to the same chemical, so the cited papers may not show a direct effect.

RPS6KL1 has its expression controlled by PPARA [PMID 19710929].
RPS6KL1 has its state changed by ABCB1 [PMID 25728017, 28903495]; ALAD [PMID 16341691, 19515364, 20510440, 28903495, 30025905, 30081045]; ALDH2 [PMID 28212632, 28903495]; BACH1 [PMID 28903495, 36096218]; GCLM [PMID 25728017, 28903495]; GSTT1 [PMID 25728017, 28903495]; HECTD4 [PMID 28212632, 28903495]; MT2A [PMID 22005883, 28903495]; MYL2 [PMID 28212632, 28903495]; SLC11A2 [PMID 25483413, 28903495]; SLC4A7 [PMID 17687451, 28903495]; STIM1 [PMID 24953315, 28903495]; TRPC1 [PMID 24953315, 28903495]; VDR [PMID 19515364, 20692022, 23433214, 28903495].
RPS6KL1 is affected by CGP 52608 [PMID 28238834]; acrylamide [PMID 32763439]; benzo[a]pyrene [PMID 27901495, 32234424]; dioxygen [PMID 26516004]; disodium selenite [PMID 18175754]; doxorubicin [PMID 29803840]; lead(0) [PMID 28903495]; perfluorooctanoic acid [PMID 36326898]; pirinixic acid [PMID 19710929]; silicon dioxide [PMID 25895662]; sodium arsenite [PMID 34032870]; tebuconazole [PMID 30458266]; testosterone [PMID 33359661]; urethane [PMID 28818685]; valproic acid [PMID 29154799].
RPS6KL1 is in a complex with RORA.